EC 2.4.1.352: glucosylglycerate phosphorylase

Class: Transferases (EC 2.-.-.-) > Glycosyltransferases (EC 2.4.-.-) > Hexosyltransferases (EC 2.4.1.-)
Reaction catalysed:
- (2R)-2-O-(alpha-D-glucopyranosyl)-glycerate + phosphate = (R)-glycerate + alpha-D-glucose 1-phosphate
Rhea reactions: (2R)-2-O-(alpha-D-glucopyranosyl)-glycerate + phosphate = (R)-glycerate + alpha-D-glucose 1-phosphate (RHEA:55268)
Comments:
- The enzyme has been characterized from the bacterium Meiothermus silvanus.

Swiss-Prot proteins (3 in 3 organisms):
- Allomeiothermus silvanus (strain ATCC 700542 / DSM 9946 / NBRC 106475 / NCIMB 13440 / VI-R2) (Thermus silvanus): Mesil_0665 (D7BAR0)
- Escherichia coli (strain K12): ycjM (P76041)
- Winmispira thermophila (strain ATCC 700085 / DSM 6578 / Z-1203) (Spirochaeta thermophila): Spith_0877 (G0GBS4)
